Cell cycle map: APC module
Atlas of Cancer Signalling Network. Organism: Homo sapiens.

APC module CDC20 and CDH1 are proteins of the APC (Anaphase Promoting Complex) that tags proteins for ubiquitination. CDC20 binds to the APC and cyclins to the APC for degradation during M phase (PMID:15577895). CDC20 activity is shut off in early G1 whereas CDH1 remains active throughout G1 phase and is inactivated at the G1/S transition. CDH1 binds to APC in its unphosphorylated form and mediates the degradation of CycA2/CDK2 (PMID:15840442).

Interactions:
- cyclin B1 [nucleus] => (degraded) (catalysed by APC:CDC20 {phosphorylated} [nucleus]; PMID 16123593)
- cyclin A2 [nucleus] => (degraded) (catalysed by APC:CDC20 {phosphorylated} [nucleus], APC/CDH1 (APC:CDH1) [nucleus]; Degradation during G1 by APC/C(FZR1) Degradation during M by APC/C(CDC20); PMID 15840442, 15577895)
- WEE1 [nucleus] => WEE1 {phosphorylated} [nucleus] (catalysed by CHEK1 {phosphorylated at S317, phosphorylated at S345} [nucleus], cyclin B1*/CDC2 (cyclin B1:CDC2 {phosphorylated at Thr161}) [nucleus]; phosphorylation and inactivation of Wee1 kinase (yeast) Cyclin B phosphorylates Myt1 in vitro; PMID 8515817, 15070733, 7681363, 9268380)
- APC [nucleus] + CDH1 [nucleus] => APC/CDH1 (APC:CDH1) [nucleus] (association)
- APC [nucleus] + CDC20 {phosphorylated} [nucleus] => APC:CDC20 {phosphorylated} [nucleus] (association)
- CDH1 [nucleus] => CDH1 {phosphorylated} [nucleus] (catalysed by CDK2 {phosphorylated at Thr160}:cyclin A2 [nucleus], cyclin B1*/CDC2 (cyclin B1:CDC2 {phosphorylated at Thr161}) [nucleus]; CycB phosphorylates CDH1; PMID 10548110, 11598127)
- CDH1 {phosphorylated} [nucleus] => CDH1 [nucleus] (catalysed by CDC14A [nucleus]; PMID 15840442, 11598127)
- CDC20 [nucleus] => CDC20 {phosphorylated} [nucleus] (catalysed by cyclin B1*/CDC2 (cyclin B1:CDC2 {phosphorylated at Thr161}) [nucleus]; PMID 15840442)

Genes: APC, CDC20, CDK2, CCNA1, CCNA2, CCNB1, CCNB2, CCNB3, FZR1, CDK1, WEE1, CDC14A, CHEK1